Pathway figure: Artocarpin, an isoprenyl flavonoid, induces p53-dependent or independent apoptosis via ROS-mediated MAPKs and Akt activation in non-small cell lung cancer cells
Paper: Artocarpin, an isoprenyl flavonoid, induces p53-dependent or independent apoptosis via ROS-mediated MAPKs and Akt activation in non-small cell lung cancer cells. Ming-Horng Tsai, et al. Oncotarget. 2017 Apr 25;8(17):28342-28358. PMC5438654, F7

Caption: Artocarpin-induced apoptosis is mediated by activation of the Nox2/p47phoxpathway leading to enhanced ROS production, which then induces the activation of two distinct signaling cascades, including ERK MAPK/ p38 MAPK/p53-dependent activation of PUMA/Cytochrome C/ Apaf-1/ caspase 3 pathway in A549 cells and PI3K/ Akts473/ p53-independent activation of NF-kB/ c-Myc/Noxa pathway in both A549 and H1299 cells.
